Organism: Escherichia coli O139:H28 (strain E24377A / ETEC)

Sub-pathway: pyridoxine 5'-phosphate from D-erythrose 4-phosphate
Step 1 of 5: D-erythrose-4-phosphate dehydrogenase, gene epd (EcE24377A_3255), UniProt A7ZR35, EC 1.2.1.72
  D-erythrose 4-phosphate + NAD(+) + H2O = 4-phospho-D-erythronate + NADH + 2 H(+) [RHEA:12056]
  Location: Cytoplasm
  Evidence for the pathway: by sequence model
Step 2 of 5: Erythronate-4-phosphate dehydrogenase, gene pdxB (EcE24377A_2614), UniProt A7ZPD6, EC 1.1.1.290
  4-phospho-D-erythronate + NAD(+) = (R)-3-hydroxy-2-oxo-4-phosphooxybutanoate + NADH + H(+) [RHEA:18829]
  Location: Cytoplasm
  Evidence for the pathway: by sequence model
Step 3 of 5: Phosphoserine aminotransferase, gene serC (EcE24377A_1004), UniProt A7ZJZ6, EC 2.6.1.52
  O-phospho-L-serine + 2-oxoglutarate = 3-phosphooxypyruvate + L-glutamate [RHEA:14329]
  4-(phosphooxy)-L-threonine + 2-oxoglutarate = (R)-3-hydroxy-2-oxo-4-phosphooxybutanoate + L-glutamate [RHEA:16573]
  Cofactors: pyridoxal 5'-phosphate
  Location: Cytoplasm
  Evidence for the pathway: by sequence model
Step 4 of 5: 4-hydroxythreonine-4-phosphate dehydrogenase, gene pdxA (EcE24377A_0056), UniProt A7ZHE5, EC 1.1.1.262
  4-(phosphooxy)-L-threonine + NAD(+) = 3-amino-2-oxopropyl phosphate + CO2 + NADH [RHEA:32275]
  Cofactors: Zn(2+), Mg(2+), Co(2+)
  Location: Cytoplasm
  Evidence for the pathway: by sequence model

Pathway: pyridoxine 5'-phosphate biosynthesis (cofactor biosynthesis) in Escherichia coli O139:H28 (strain E24377A / ETEC).
